2-dehydro-3-deoxy-D-gluconate degradation in Treponema pallidum (strain DSM 117211 / Nichols)

Class: Carbohydrate acid metabolism

Sub-pathway: D-glyceraldehyde 3-phosphate and pyruvate from 2-dehydro-3-deoxy-D-gluconate
Step 2 of 2: 2-dehydro-3-deoxy-phosphogluconate aldolase, gene eda (TP_0568), UniProt O83578, EC 4.1.2.14
  2-dehydro-3-deoxy-6-phospho-D-gluconate = D-glyceraldehyde 3-phosphate + pyruvate [RHEA:17089]
  Location: Cytoplasm
  Function: Catalyzes the reversible, stereospecific retro-aldol cleavage of 2-keto-3-deoxy-6-phosphogluconate (KDPG) to pyruvate and D-glyceraldehyde-3-phosphate.
